Pathway figure: Sphingolipid metabolism
Paper: Cancer Treatment Strategies Targeting Sphingolipid Metabolism. Babak Oskouian, et al. Adv Exp Med Biol. ;688:185-205. PMC3076281, F1

Caption: Sphingolipid metabolism. The de novo pathway for generation and degradation of sphingolipids is depicted along with the enzymes that catalyze each step and their inhibitors. SPT, serine-palmitoyl transferase; DHCD, dihydroceramide desaturase; SphK, sphigosine kinase; S1P P’ase, S1P phosphatase; GCS, glucosyl ceramide synthase; PPMP, 1-phenyl-2-palmitoylamino- 3-morpholino-1-propanol; PDMP, l-threo-1-phenyl-2-decanoylamino-3-morpholino-1-propanol; DMS, dimethyl sphingosine; 4-HPR, N-(4-hydroxyphenyl) retinamide; OEA, oleylethanolamide; MAPP, 2-(N-myristoylamino)-1-phenyl-1-propanol.
